Rienksma2014 - Genome-scale constraint-based metabolic model of M.tuberculosis (BioModels MODEL1411110000): Pyruvate metabolism
Organism: Mycobacterium tuberculosis
5 reactions and 5 genes.

1. R00704 (PYR), EC 1.1.1.28
   NAD+ + (R)-Lactate ⇌ H+ + NADH + Pyruvate  (cytoplasm)

2. R00214 (MEZ), EC 1.1.1.38
   NAD+ + (S)-Malate ⇌ H+ + NADH + CO2 + Pyruvate  (cytoplasm)
   Genes: Rv2332

3. R00196 (LIDD2), EC 1.1.2.3
   (S)-Lactate + FMN ⇌ Pyruvate + Reduced FMN  (cytoplasm)
   Genes: Rv1872c or Rv0694

4. R00317 (ACYP), EC 3.6.1.7
   H2O + Acetyl phosphate → Orthophosphate + Acetate  (cytoplasm)
   Genes: Rv2922A

5. R00315 (ACKA2), EC 2.7.2.1
   ATP + Acetate → ADP + Acetyl phosphate  (cytoplasm)
   Genes: Rv0409

Genes: Rv2332, Rv2922A, Rv1872c, Rv0694, Rv0409